Organism: Homo sapiens
Source: OmniPath curated transcription factor targets

Targets, with the resources that list them (2):
- CDK11B (cyclin dependent kinase 11B): CollecTRI, DoRothEA, TRRUST; PMID 12115485
- NQO1 (NAD(P)H quinone dehydrogenase 1): CollecTRI, DoRothEA, NTNU.Curated, SIGNOR, TRRUST; PMID 11013233, 11035254, 8962164

Transcription factor: NFE2L1 (NFE2 like bZIP transcription factor 1)
